PDCD10 (Homo sapiens): relations recorded in PhosphoSitePlus

PDCD10 has its phosphorylation controlled by STK25 [PMID 19370760, 27251275]; STK26 [PMID 19370760, 27251275].